mrfA to cotD operon
Bacillus subtilis 168, SubtiWiki

Genes in order:
1. mrfA (BSU_22220): 3′-to-5′ DNA helicase
2. mrfB (BSU_22210): metal-dependent DNA exonuclease
3. cotD (BSU_22200): spore coat protein (inner)
